# Ethchlorvynol (JAN/USP/INN)
KEGG drug D00704
Also called: Placidyl (TN)

## Properties
  Formula: C7H9ClO
  Exact mass: 144.0342
  Mol weight: 144.60

## Efficacy
  Sedative-hypnotic

## Interactions
  Drug interaction

## Classification
  Anatomical Therapeutic Chemical (ATC) classification > N NERVOUS SYSTEM > N05 PSYCHOLEPTICS > N05C HYPNOTICS AND SEDATIVES > N05CM Other hypnotics and sedatives > N05CM08 Ethchlorvynol
  Narcotics and psychotropics in Japan [br08308.html] > Psychotropics by Cabinet order Article 3 (78 substances)

## Comment
  Same as: C07833
  ATC code: N05CM08

## Cross-references
  CAS: 113-18-8
  PubChem: 7847769
  LigandBox: D00704
  NIKKAJI: J5.130F
